The Proton-translocating Transhydrogenase (PTH) Family (TC 3.D.2)

Transporter Classification Database family. Class 3: Primary Active Transporters; subclass 3.D: Oxidoreduction-driven transporters. 6 transport systems.

3.D.2.1.1  H+-translocating transhydrogenase Bacteria α2β2 heterotetrameric PTH of E. coli
  Substrates: hydron
  Proteins: pntA (P07001) - NAD(P) transhydrogenase subunit alpha - Escherichia coli (strain K12); pntB (P0AB67) - NAD(P) transhydrogenase subunit beta - Escherichia coli (strain K12)
  Structures: 1X13, 1X14, 1X15, 2BRU
  PMIDs: 3525165, 1633824, 9097039, 9278503, 16738553, 1932078, 15919996, 16083909
  Pfam: PF01262, PF05222, PF02233

3.D.2.1.2  
  Substrates: proton, 1,4-benzoquinone

3.D.2.2.1  H+-translocating transhydrogenase Bacteria(α1)2(α2)2β2 heterohexameric PTH of Rhodospirillum rubrum
  Substrates: hydron
  Proteins: pntAA (P0C186) - NAD(P) transhydrogenase subunit alpha part 1 - Rhodospirillum rubrum - Cell inner membrane / Multi-pass membrane protein; pntAB (P0C187) - NAD(P) transhydrogenase subunit alpha part 2 - Rhodospirillum rubrum - 3 TMS - Cell inner membrane / Multi-pass membrane protein; pntB (P0C188) - NAD(P) transhydrogenase subunit beta - Rhodospirillum rubrum - 10 TMS - Cell inner membrane / Multi-pass membrane protein
  Structures: 2FR8, 2FRD, 2FSV, 2OO5, 2OOR
  PMIDs: 7844118, 11004437, 11250201, 10997900
  Pfam: PF02233, PF01262, PF05222

3.D.2.2.2  H+-transporting NADH/NADP Transhydrogenase, PntA1 (α1)/PntA2 (α2)/PntB (β). A 3-d structure is available (Leung et al. 2015). Another structre (2.2 Å resolution) revealed conformational changes of helix positions from the previous structure solved at pH 8.5, and internal water molecules interacting with residues implicated in proton translocation. Water flows across a narrow pore and a hydrophobic "dry" region in the middle of the membrane channel, with key residues His42alpha2 (chain A) being protonated and Thr214beta (chain B) displaying a conformational change, respectively, to gate the channel access to both cytoplasmic and periplasmic chambers. Mutation of Thr214beta to Ala deactivated the enzyme (Padayatti et al. 2017).
  Example: Transhydrogenase of Thermus thermophilus α1 subunit of 375 aas (Q72GR8) α2 subunit of 100 aas (Q72GR9) β subunit of 450 aas (Q72GS0) [Thermus/Deinococcus]
  Substrates: hydron
  Proteins: Q72GR8 - NAD/NADP transhydrogenase alpha subunit 1 - Thermus thermophilus (strain HB27 / ATCC BAA-163 / DSM 7039) - 2 TMS; Q72GR9 - NAD(P) transhydrogenase subunit alpha 2 - Thermus thermophilus (strain HB27 / ATCC BAA-163 / DSM 7039) - 3 TMS; Q72GS0 - NAD(P) transhydrogenase subunit beta - Thermus thermophilus (strain HB27 / ATCC BAA-163 / DSM 7039) - 9 TMS
  Structures: 4IZH, 4IZI, 4J16, 4J1T, 4O9U, 4O93, 4O9P, 4O9T, 5UNI

3.D.2.3.1  H+-translocating transhydrogenaseAnimalsHomodimeric PTH of Bos taurus
  Substrates: hydron
  Protein: NNT (P11024) - NAD(P) transhydrogenase, mitochondrial - Bos taurus (Bovine) - 16 TMS - Mitochondrion inner membrane / Multi-pass membrane protein / Matrix side
  Structures: 1D4O
  PMIDs: 3196335, 3277960, 3325062, 3426633, 2005110, 10581554
  Pfam: PF01262, PF05222, PF02233

3.D.2.4.1  H+-translocating transhydrogenase Eukaryotic protista PTH of Eimeria tenella
  Substrates: hydron
  Protein: Q07600 - Transhydrogenase - Eimeria tenella - 13 TMS - Mitochondrion inner membrane / Multi-pass membrane protein / Matrix side
  PMIDs: 8232423
  Pfam: PF01262, PF05222, PF02233